Models for cellulose production regulation in Salmonella and E
A CsgD-Independent Pathway for Cellulose Production and Biofilm Formation in Escherichia coli . Sandra Da Re, et al. J Bacteriol. 2006 Apr;188(8):3073-3087. PMC1447019, FIG. 6

Models for cellulose production regulation in Salmonella and E. coli. Schematic regulation of cellulose production via a CsgD/AdrA pathway in Salmonella and some E. coli strains (A, in LB at 28°C) and via a CsgD-independent and YedQ-dependent pathway in E. coli 1094 (B, minimal or LB medium, 30 or 37°C). In both cases, the RpoS sigma factor regulates csgD expression via MlrA. Although CsgD is the central regulator for curli and cellulose production in Salmonella (A), it regulates only curli synthesis in E. coli 1094 (B). In both pathways, the cellulose operons bcsA-C and bcsE-G, as well as the production of c-di-GMP, are required for cellulose synthesis, biofilm formation, and expression of the cellular morphotype. In the case of E. coli 1094, RpoS regulates cellulose production via a yet-uncharacterized pathway. Production of c-di-GMP depends on the diguanylate cyclase activity of the GGDEF domain of the AdrA (A) or the YedQ (B) protein. Both proteins are membrane proteins, but they differ in their N-terminal domains. Both proteins are schematically represented with their N-terminal domains anchored at the membrane (IM, inner membrane; OM, outer membrane).

Text mining of the figure suggests these Homo sapiens genes: ADRA1A, ADRA2B, ADRA1B, ADRA1D, ADRA2C, ADRA2A
